UDP-N-acetyl-alpha-D-glucosamine biosynthesis in Haemophilus ducreyi (strain 35000HP / ATCC 700724)

Class: Nucleotide-sugar biosynthesis

Sub-pathway: N-acetyl-alpha-D-glucosamine 1-phosphate from alpha-D-glucosamine 6-phosphate (route II)
Step 2 of 2: Bifunctional protein GlmU, gene glmU (HD_1511), UniProt Q7VLE6, EC 2.7.7.23, 2.3.1.157
  alpha-D-glucosamine 1-phosphate + acetyl-CoA = N-acetyl-alpha-D-glucosamine 1-phosphate + CoA + H(+) [RHEA:13725]
  N-acetyl-alpha-D-glucosamine 1-phosphate + UTP + H(+) = UDP-N-acetyl-alpha-D-glucosamine + diphosphate [RHEA:13509]
  Cofactors: Mg(2+)
  Location: Cytoplasm
  Function: Catalyzes the last two sequential reactions in the de novo biosynthetic pathway for UDP-N-acetylglucosamine (UDP-GlcNAc). The C-terminal domain catalyzes the transfer of acetyl group from acetyl coenzyme A to glucosamine-1-phosphate (GlcN-1-P) to produce N-acetylglucosamine-1-phosphate (GlcNAc-1-P), which is converted into UDP-GlcNAc by the transfer of uridine 5-monophosphate (from uridine 5-triphosphate), a reaction catalyzed by the N-terminal domain.
  Evidence for the pathway: by sequence model

Sub-pathway: UDP-N-acetyl-alpha-D-glucosamine from N-acetyl-alpha-D-glucosamine 1-phosphate
Step 1 of 1: Bifunctional protein GlmU, gene glmU (HD_1511), UniProt Q7VLE6, EC 2.7.7.23, 2.3.1.157
  alpha-D-glucosamine 1-phosphate + acetyl-CoA = N-acetyl-alpha-D-glucosamine 1-phosphate + CoA + H(+) [RHEA:13725]
  N-acetyl-alpha-D-glucosamine 1-phosphate + UTP + H(+) = UDP-N-acetyl-alpha-D-glucosamine + diphosphate [RHEA:13509]
  Cofactors: Mg(2+)
  Location: Cytoplasm
  Function: Catalyzes the last two sequential reactions in the de novo biosynthetic pathway for UDP-N-acetylglucosamine (UDP-GlcNAc). The C-terminal domain catalyzes the transfer of acetyl group from acetyl coenzyme A to glucosamine-1-phosphate (GlcN-1-P) to produce N-acetylglucosamine-1-phosphate (GlcNAc-1-P), which is converted into UDP-GlcNAc by the transfer of uridine 5-monophosphate (from uridine 5-triphosphate), a reaction catalyzed by the N-terminal domain.
  Evidence for the pathway: by sequence model
